(1S,4R)-1-Hydroxy-2-oxolimonene
KEGG compound C11937
Also called: (1S,4R)-1-Hydroxymenth-8-en-2-one

## Properties
Formula: C10H16O2
Exact mass: 168.1150
Mol weight: 168.23

## Reactions
Limonene-1,2-diol + NAD+ <=> (1S,4R)-1-Hydroxy-2-oxolimonene + NADH + H+ (R06399, EC 1.1.1.297)
(1S,4R)-1-Hydroxy-2-oxolimonene + NADPH + Oxygen + H+ <=> (4R)-7-Hydroxy-4-isopropenyl-7-methyl-2-oxo-oxepanone + NADP+ + H2O (R06400, EC 1.14.13.105)

## Pathways
Limonene and pinene degradation (map00903)
Microbial metabolism in diverse environments (map01120)

## Classification
Lipids > PR  Prenol lipids > PR01 Isoprenoids > PR0102 C10 isoprenoids (monoterpenes) > PR010209 Menthane monoterpenoids

## Cross-references
CAS: 24047-73-2
PubChem: 14098
LIPIDMAPS: LMPR0102090042
NIKKAJI: J1.121.167D
